Translocation of SLC2A4 (GLUT4) to the plasma membrane

Organism: Homo sapiens
Source: Reactome R-HSA-1445148

Part of: Membrane Trafficking

In adipocytes and myocytes insulin signaling causes intracellular vesicles carrying the GLUT4 (SLC2A4) glucose transporter to translocate to the plasma membrane, allowing the cells to take up glucose from the bloodstream (reviewed in Zaid et al. 2008, Leney and Tavare 2009, Bogan and Kandror 2010, Foley et al. 2011, Hoffman and Elmendorf 2011, Kandror and Pilch 2011, Jaldin-Fincati et al. 2017). In myocytes muscle contraction alone can also cause translocation of GLUT4.
Though the entire pathway leading to GLUT4 translocation has not been elucidated, several steps are known. Insulin activates the kinases AKT1 and AKT2. Muscle contraction activates the kinase AMPK-alpha2 and possibly also AKT. AKT2 and, to a lesser extent, AKT1 phosphorylate the RAB GTPase activators TBC1D1 and TBC1D4, causing them to bind 14-3-3 proteins and lose GTPase activation activity. As a result RAB proteins (probably RAB8A, RAB10, RAB14 and possibly RAB13) accumulate GTP. The connection between RAB:GTP and vesicle translocation is unknown but may involve recruitment and activation of myosins.
Myosins 1C, 2A, 2B, 5A, 5B have all been shown to play a role in translocating GLUT4 vesicles near the periphery of the cell. Following docking at the plasma membrane the vesicles fuse with the plasma membrane in a process that depends on interaction between VAMP2 on the vesicle and SNAP23 and SYNTAXIN-4 at the plasma membrane.
Evidence (PubMed): 21216617, 19389739, 18570632, 20417083, 21306486, 21405107, 28602209

Steps, following the curated links (steps without a link are placed after those that make their inputs):

Step 1: p-AKT1,p-AKT2 phosphorylates AS160 (TBC1D4)
As inferred from mouse, AKT2 and, to a lesser extent, AKT1 phosphorylate AS160 (TBC1D4) in response to insulin signaling (Howlett et al. 2007, Karlsson et al 2005). AS160, a RAB GTPase activating protein, interacts with IRAP (LNPEP) and is associated with cytoplasmic vesicles containing GLUT4 (SLC2A4).
Reaction: AS160:IRAP [cytoplasmic vesicle membrane] + 6 ATP [cytosol] => p-5S,T642-AS160:IRAP [cytoplasmic vesicle membrane] + 6 ADP [cytosol]
Catalyst: p-AKT1,p-AKT2 [plasma membrane], protein serine/threonine kinase activity (EC 2.7.11.-)
Where:
  AS160:IRAP = complex of LNPEP, TBC1D4
  p-5S,T642-AS160:IRAP = complex of p-5S,T642-TBC1D4, LNPEP
  p-5S,T642-TBC1D4: with O-phospho-L-serine at 318, O-phospho-L-serine at 341, O-phospho-L-serine at 570, O-phospho-L-serine at 588, O-phospho-L-threonine at 642, O-phospho-L-serine at 751
  p-AKT1,p-AKT2 = any of p-T308,S473-AKT1, p-T309,S474-AKT2
  p-T308,S473-AKT1: with O-phospho-L-threonine at 308, O-phospho-L-serine at 473
  p-T309,S474-AKT2: with O-phospho-L-threonine at 309, O-phospho-L-serine at 474
Evidence (PubMed): 15919790, 17369524
Follows, from another pathway: PDPK1 phosphorylates AKT2 (in Activation of PKB)
Followed by: step 2

Step 2: 14-3-3 binds p-5S,T642-AS160 (TBC1D4)
AS160 (TBC1D4) phosphorylated on serines 318, 341, 570, 588, and 751 and threonine 642 binds to all 14-3-3 proteins, although binding to 14-3-3 delta (YWHAZ) is comparatively low (Ramm et al. 2006, Howlett et al. 2007, Ngo et al. 2009, Treebak et al. 2009, Koumanov et al. 2011). As inferred from mouse, binding to 14-3-3 does not interfere with the interaction between AS160 and IRAP (LNPEP).
Reaction: p-5S,T642-AS160:IRAP [cytoplasmic vesicle membrane] + 14-3-3 dimer [cytosol] => p-5S,T642-AS160:14-3-3:IRAP [cytoplasmic vesicle membrane]
Where:
  14-3-3 dimer = any of YWHAH dimer, YWHAG dimer, SFN dimer, YWHAQ dimer, YWHAZ dimer, YWHAB dimer, YWHAE dimer
  YWHAH dimer = complex of 2 YWHAH
  YWHAG dimer = complex of 2 YWHAG
  SFN dimer = complex of 2 SFN
  YWHAQ dimer = complex of 2 YWHAQ
  YWHAZ dimer = complex of 2 YWHAZ
  YWHAB dimer = complex of 2 YWHAB
  YWHAE dimer = complex of 2 YWHAE
  p-5S,T642-AS160:14-3-3:IRAP = complex of Phospho AS160:14-3-3, LNPEP
  Phospho AS160:14-3-3 = complex of p-5S,T642-TBC1D4, 14-3-3 dimer
Evidence (PubMed): 19252894, 16880201, 19013499, 17369524, 21454690
Followed by: step 5

Step 3: AMPK-alpha2 phosphorylates TBC1D1
In response to muscle contraction and insulin signaling, AMPK-alpha2 phosphorylates TBC1D1 on serine 237 and probably other residues (Frosig et al. 2010, Vichaiwong et al. 2010). As inferred from rat L6 muscle cells TBC1D1 colocalizes with perinuclear vesicles bearing GLUT4 (SLC2A4) and may be involved in an early step that mobilizes them (Chen et al. 2008). Human TBC1D1 appears cytosolic and is believed to be concentrated near vesicle membranes (Park et al. 2011).
Reaction: ATP [cytosol] + TBC1D1 [cytoplasmic vesicle membrane] => ADP [cytosol] + p-S237-TBC1D1 [cytosol]
Catalyst: AMPK-alpha2:AMPK-beta:AMPK-gamma:AMP [cytosol], protein serine/threonine kinase activity (active unit: p-T172-PRKAA2) (EC 2.7.11.-)
Where:
  p-S237-TBC1D1: with O-phospho-L-serine at 237
  AMPK-alpha2:AMPK-beta:AMPK-gamma:AMP = complex of AMPK beta, AMPK gamma:AMP, p-T172-PRKAA2
  AMPK beta = any of PRKAB1, PRKAB2
  AMPK gamma:AMP = complex of AMP, AMPK gamma
  AMPK gamma = any of PRKAG1, PRKAG2, PRKAG3
  p-T172-PRKAA2: with O-phospho-L-threonine at 172
Evidence (PubMed): 20837646, 20701589, 17995453, 21454505
Followed by: step 4

Step 4: 14-3-3 Binds p-S237-TBC1D1
TBC1D1 phosphorylated on serine-237 binds 14-3-3 proteins in assays with yeast 14-3-3 proteins BMH1 and BMH2 (Chen et al. 2008, Frosig et al. 2010). Binding with human 14-3-3 proteins is inferred.
Reaction: 14-3-3 dimer + p-S237-TBC1D1 => p-S237-TBC1D1:14-3-3
Takes place in: cytosol
Where:
  p-S237-TBC1D1:14-3-3 = complex of 14-3-3 dimer, p-S237-TBC1D1
Evidence (PubMed): 20837646, 17995453
Followed by: step 5

Step 5: RAB8A,10,13,14 exchange GDP for GTP
RAB8A/10/13/14 release GDP and bind GTP to yield the active complex. Guanine nucleotide exchange factors (GEFs) stimulate the reaction. GTPase-activating proteins (GAPs) oppose the reaction by stimulating the intrinsic GTPase activity of the RAB proteins.
Reaction: GGC-RAB8A,10,13,14:GDP + GTP => GDP + GGC-RAB8A,10,13,14:GTP
Takes place in: cytoplasmic vesicle membrane
Where:
  GGC-RAB8A,10,13,14:GDP = any of GGC-RAB10:GDP, GGC-RAB13:GDP, GGC-RAB14:GDP, GGC-RAB8A:GDP
  GGC-RAB10:GDP = complex of GDP, GGC-RAB10
  GGC-RAB10: with S-geranylgeranyl-L-cysteine at 199, S-geranylgeranyl-L-cysteine at 200
  GGC-RAB13:GDP = complex of GDP, GGC-RAB13
  GGC-RAB13: with S-geranylgeranyl-L-cysteine at 200
  GGC-RAB14:GDP = complex of GGC-RAB14, GDP
  GGC-RAB14: with S-geranylgeranyl-L-cysteine at 213, S-geranylgeranyl-L-cysteine at 215
  GGC-RAB8A:GDP = complex of GGC-RAB8A, GDP
  GGC-RAB8A: with S-geranylgeranyl-L-cysteine at 204
  GGC-RAB8A,10,13,14:GTP = any of GGC-RAB10:GTP, GGC-RAB13:GTP, GGC-RAB14:GTP, GGC-RAB8A:GTP
  GGC-RAB10:GTP = complex of GTP, GGC-RAB10
  GGC-RAB13:GTP = complex of GTP, GGC-RAB13
  GGC-RAB14:GTP = complex of GTP, GGC-RAB14
  GGC-RAB8A:GTP = complex of GTP, GGC-RAB8A
Evidence (PubMed): 20631154, 20937701
Followed by: step 6, step 13

Step 6: RAB8A,10,13,14 hydrolyze GTP
RAB proteins have intrinsic weak GTPase activity that is enhanced by RAB-GTPase activating proteins (RAB-GAPs, Sano et al. 2007). The GTPase activity of RAB13 is inferred from other RAB proteins. AS160 (TBC1D4) and TBC1D1 are GAPs that activate the GTPase activity of RAB8A/10/13. Insulin signaling activates AKT, which phosphorylates and inactivates AS160 and TBC1D1, allowing GTP-bound (active) RABs to accumulate.
As inferred from mouse, TBC1D1 activates GTPase activity of RAB2A, 8A, 8B, 10, and 14 (Roach et al. 2007).
The GAP domain of TBC1D4 (AS160) activates the GTPase activity of RAB proteins (Sano et al. 2007). The effect of TBC1D4 on RAB13 is inferred from rat muscle cells (Sun et al. 2010).
Reaction: GGC-RAB8A,10,13,14:GTP => GGC-RAB8A,10,13,14:GDP
Takes place in: cytoplasmic vesicle membrane
Catalyst: GGC-RAB8A,10,13,14:GTP, GTPase activity (active unit: GGC-RAB8A,10,13,14) (EC 3.6.5.-)
Activators (+): TBC1D1 | AS160:IRAP
Evidence (PubMed): 15971998
Followed by: step 5

Step 7: p-AKT2 phosphorylates RGC2
As inferred from mouse, AKT2 (PKB-beta) phosphorylates RBC2 (RALGAPA2) on serine-486, serine-696, and threonine-715 in response to insulin. The phosphorylation prevents RBC1:RBC2 from activating RALA GTPase and allows RALA:GTP to accumulate.
Reaction: RGC1:RGC2 + 3 ATP => 3 ADP + RGC1:phospho-RGC2
Takes place in: cytosol
Catalyst: p-T309,S474-AKT2 [plasma membrane], protein serine/threonine kinase activity (EC 2.7.11.-)
Where:
  RGC1:RGC2 = complex of RALGAPA2, RALGAPB
  RGC1:phospho-RGC2 = complex of RALGAPB, p-S486,S696,T715-RALGAPA2
  p-S486,S696,T715-RALGAPA2: with O-phospho-L-serine at 486, O-phospho-L-serine at 696, O-phospho-L-threonine at 715
Follows, from another pathway: PDPK1 phosphorylates AKT2 (in Activation of PKB)
Followed by: step 8

Step 8: Activation of RALA
RALA releases GDP and binds GTP, producing the active form of RALA. The reaction is accelerated by guanine nucleotide exchange factors (GEFs) and opposed by GTPase-activating proteins (GAPs) which enhance the conversion of RALA:GTP back to RALA:GDP by activating the GTPase activity of RALA.
Reaction: GTP + GGC-RALA:GDP => GGC-RALA:GTP + GDP
Takes place in: cytoplasmic vesicle membrane
Where:
  GGC-RALA:GDP = complex of GDP, GGC-RALA
  GGC-RALA: with S-geranylgeranyl-L-cysteine at 203
  GGC-RALA:GTP = complex of GTP, GGC-RALA
Evidence (PubMed): 2550440, 8094051
Followed by: step 11, step 9

Step 9: RALA hydrolyzes GTP
RALA is a guanine nucleotide binding protein that hydrolyzes bound GTP to yield GDP and phosphate. RGC1 and RGC2 are GAPs (GTPase-activating proteins) that activate the GTPase activity of RALA. Insulin activates AKT, which phosphorylates RGC2, inactivating the GAP activity of RGC1:RGC2 and allowing RALA:GTP to accumulate.
As inferred from mouse, RGC1:RGC2 (RALGAPB:RALGAPA2) activate the GTPase activity of RALA (Chen et al. 2011).
Reaction: GGC-RALA:GTP => GGC-RALA:GDP + Pi
Takes place in: cytoplasmic vesicle membrane
Catalyst: GGC-RALA:GTP, GTPase activity (active unit: GGC-RALA) (EC 3.6.5.-)
Activators (+): RGC1:RGC2 [cytosol]
Evidence (PubMed): 8664345
Followed by: step 8

Step 10: RAB4A:GTP binds KIF3 and activates KIF3
As inferred from mouse adipocytes, insulin signals via PKC-lambda to cause Rab4 to load GTP and associate with Kif3, which then has higher affinity for microtubules. Motor activity of Kif3 along microtubules is believed to transport vesicles containing Glut4 (Slc2a4) across the cytosol to the cortical actin network.
Reaction: KIF3 [cytosol] + GGC-RAB4A:GTP [cytoplasmic vesicle membrane] + Microtubule [cytosol] => GGC-RAB4A:GTP:KIF3:microtubule [cytoplasmic vesicle membrane]
Where:
  KIF3 = complex of KIF3A, KIF3B, KIFAP3
  GGC-RAB4A:GTP = complex of GTP, GGC-RAB4A
  GGC-RAB4A: with S-geranylgeranyl-L-cysteine at 216, S-geranylgeranyl-L-cysteine at 218
  Microtubule = complex of 13 Microtubule protofilament
  GGC-RAB4A:GTP:KIF3:microtubule = complex of KIF3, GGC-RAB4A:GTP, Microtubule
Followed by: step 11

Step 11: RALA:GTP binds MYO1C:CALM1 and activates MYO1C
As inferred from mouse, insulin causes phosphorylation and inactivation of the Ral GTPase activating complex RGC, causing RALA:GTP to accumulate and associate with the unconventional myosin MYO1C. MYO1C, with calmodulin as a light chain, motors across cortical actin and interacts with the exocyst complex to tether vesicles at the plasma membrane (Chen et al. 2007).
Reaction: GGC-RALA:GTP [cytoplasmic vesicle membrane] + MYO1C:CALM1 [cytosol] + f-actin (ADP) [cytosol] => GGC-RALA:GTP:MYO1C:Calmodulin:F-actin [cytoplasmic vesicle membrane]
Where:
  MYO1C:CALM1 = complex of CALM1, MYO1C
  GGC-RALA:GTP:MYO1C:Calmodulin:F-actin = complex of GGC-RALA:GTP, MYO1C:CALM1, f-actin (ADP)
Followed by: step 13

Step 12: p-AKT2 phosphorylates Myosin 5A
As inferred from mouse, AKT2 phosphorylates Myosin 5A on serine-1652. The phosphorylation promotes association of Myosin 5A with actin and ATPase activity of Myosin 5A.
Reaction: MYO5A dimer + 2 ATP => p-S1652-MYO5A dimer + 2 ADP
Takes place in: cytosol
Catalyst: p-T309,S474-AKT2 [plasma membrane], protein serine/threonine kinase activity (EC 2.7.11.-)
Where:
  MYO5A dimer = complex of 2 MYO5A
  p-S1652-MYO5A dimer = complex of 2 p-S1652-MYO5A
  p-S1652-MYO5A: with O-phospho-L-serine at 1652
Follows, from another pathway: MITF-M-dependent MYO5A expression (in Regulation of MITF-M-dependent genes involved in pigmentation); PDPK1 phosphorylates AKT2 (in Activation of PKB)
Followed by: step 13
Leads on, in another pathway, to: MLPH/MYRIP bind GGC-RAB27A and MYO5A (in Regulation of MITF-M-dependent genes involved in pigmentation)

Step 13: SLC2A4 (GLUT4) vesicle translocates and docks at the plasma membrane
As inferred from mouse, GLUT4 (SLC2A4) initially translocates from endosomes to insulin-responsive vesicles (IRVs, GSVs). RAB11 appears to play a role in this process. IRVs bearing GLUT4 are then translocated across the cortical actin network to the plasma membrane. Unconventional myosin 5A (MYO5A) interacts with RAB10 or RAB8A on the vesicle and participates in transport of the IRV. Myosin 1C appears to act close to the plasma membrane and may facilitate fusion of the vesicle with the plasma membrane. RAB:GTP complexes coupled to the vesicles may interact with myosins to regulate their activity. Non-muscle myosin IIA (MYH9) appears to interact with the SNAP23 complex to dock the IRV at the inner membrane face.
As inferred from mouse (Sano et al. 2007) and rat (Ishikura et al. 2007, Ishikura and Klip 2008, Sun et al. 2010), RAB:GTP activates translocation of GLUT4 (SLC2A4) to the plasma membrane, possibly by interacting with myosins. RAB8A, RAB10, and RAB14 predominate in 3T3-L1 adipocytes; RAB13 predominates in L6 muscle cells.
As inferred from mouse (Zeigerer et al. 2002) and rat (Uhlig et al. 2005), RAB11A enhances translocation of GLUT4 to the plasma membrane by mobilizing GLUT4 (SLC2A4) from endosomes to insulin responsive vesicles.
As inferred from mouse (Ueda et al. 2008, Ueda et al. 2010) and rat (Chiu et al. 2010), RAC1:GTP enhances translocation of GLUT4 (SLC2A4) to the plasma membrane by causing actin remodeling that requires ARP2/3. The exact mechanism of RAC1 action is unknown.
As inferred from mouse, TC10 participates in the translocation and docking of GLUT4 (SLC2A4) vesicles at the plasma membrane (Chang et al. 2007).
Reaction: GGC-RALA:GTP:MYO1C:Calmodulin:F-actin [cytoplasmic vesicle membrane] + Exocyst Complex [plasma membrane] => GGC-RALA:GTP:MYO1C:Exocyst [plasma membrane]
Catalyst: GGC-RALA:GTP:MYO1C:Calmodulin:F-actin [cytoplasmic vesicle membrane], microfilament motor activity (active unit: MYO1C) (EC 5.6.1.8)
Activators (+): RHOQ:GTP [plasma membrane] | p-S1652-MYO5A dimer [cytosol] | RAC1:GTP [plasma membrane] | GGC-RAB8A,10,13,14:GTP [cytoplasmic vesicle membrane] | GGC-RAB11A:GTP [cytoplasmic vesicle membrane] | MYH9 [cytosol] | p-S197-C2CD5:2xCa2+ [plasma membrane]
Where:
  Exocyst Complex = complex of EXOC8, EXOC7, EXOC2, EXOC1, EXOC4(2-974), EXOC6, EXOC5(1-708), EXOC3
  GGC-RALA:GTP:MYO1C:Exocyst = complex of GGC-RALA:GTP:MYO1C:Calmodulin:F-actin, Exocyst Complex
  RHOQ:GTP = complex of GTP, RHOQ
  RAC1:GTP = complex of GGC-PalmC-RAC1, GTP
  GGC-PalmC-RAC1: with S-palmitoyl-L-cysteine at 178, S-geranylgeranyl-L-cysteine at 189
  GGC-RAB11A:GTP = complex of GTP, GGC-RAB11A
  GGC-RAB11A: with S-geranylgeranyl-L-cysteine at 212, S-geranylgeranyl-L-cysteine at 213
  p-S197-C2CD5:2xCa2+ = complex of 2 Ca2+, p-S197-C2CD5
  p-S197-C2CD5: with O-phospho-L-serine at 197
Followed by: step 14

Step 14: SLC2A4 (GLUT4) vesicle fuses with the plasma membrane
After docking at the membrane VAMP2 on the vesicle interacts with SYNTAXIN-4 and SNAP23 on the plasma membrane to catalyze fusion of the vesicle with the plasma membrane. STXBP3 (MUNC18C) bound to STX4 prevents fusion until STXBP3 is phosphorylated.
Reaction: GLUT4:TUG [cytoplasmic vesicle membrane] + VAMP2 [cytoplasmic vesicle membrane] + STX4:STXBP3 (MUNC18C) [plasma membrane] + SNAP23 [plasma membrane] + ATP [cytosol] => SLC2A4 [plasma membrane] + ADP [cytosol] + p-Y521-STXBP3 [plasma membrane] + ASPSCR1 [cytoplasmic vesicle membrane] + VAMP2:STX4:SNAP23 [plasma membrane]
Where:
  GLUT4:TUG = complex of SLC2A4, ASPSCR1
  STX4:STXBP3 (MUNC18C) = complex of STX4, STXBP3
  p-Y521-STXBP3: with O4'-phospho-L-tyrosine at 521
  VAMP2:STX4:SNAP23 = complex of VAMP2, SNAP23, STX4

Step 15: p-AKT2 phosphorylates C2CD5
The protein kinase B beta (AKT) pathway mediates insulin-stimulated glucose transport by increasing glucose transporter GLUT4 translocation from intracellular stores to the plasma membrane. C2 domain-containing protein 5 (C2CD5 aka C2 domain-containing phosphoprotein 138kDa) has been shown to be required for optimal insulin-stimulated GLUT4 translocation and fusion of GLUT4 vesicles with the plasma membrane in adipocytes. It is also able to bind Ca2+ and lipid membranes in its C2 domain. C2CD5 is a substrate for RAC-beta serine/threonine-protein kinase (AKT2), which phosphorylates C2CD5 at serine 197. Phosphorylated C2CD5 optimises GLUT4 translocation to the plasma membrane. The role of human C2CD5 is inferred from the role of the orthologous mouse protein (Xie et al. 2011).
Reaction: C2CD5:2xCa2+ [plasma membrane] + ATP [cytosol] => ADP [cytosol] + p-S197-C2CD5:2xCa2+ [plasma membrane]
Catalyst: p-T309,S474-AKT2 [plasma membrane], protein serine/threonine kinase activity (EC 2.7.11.-)
Where:
  C2CD5:2xCa2+ = complex of 2 Ca2+, C2CD5
Evidence (PubMed): 21907143

Members (51): AKT1, AKT2, ASPSCR1, C2CD5, CALM1, EXOC1, EXOC2, EXOC3, EXOC4, EXOC5, EXOC6, EXOC7, EXOC8, KIF3A, KIF3B, KIFAP3, LNPEP, MYH9, MYO1C, MYO5A, PRKAA2, PRKAB1, PRKAB2, PRKAG1, PRKAG2, PRKAG3, RAB10, RAB11A, RAB13, RAB14, RAB4A, RAB8A, RAC1, RALA, RALGAPA2, RALGAPB, RHOQ, SFN, SLC2A4, SNAP23, STX4, STXBP3, TBC1D1, TBC1D4, VAMP2, YWHAB, YWHAE, YWHAG, YWHAH, YWHAQ, YWHAZ